A compound

## Properties
- Formula: C50H84O7P2
- Exact mass: 858.5692
- Mol weight: 859.14

## Reactions
- 2-cis,6-trans-Farnesyl diphosphate + 7 Isopentenyl diphosphate <=> this compound + 7 Diphosphate (R09244, EC 2.5.1.86)

## Pathways
- Terpenoid backbone biosynthesis (map00900)
- Biosynthesis of secondary metabolites (map01110)

## Classification
- Lipids > PR  Prenol lipids > PR03 Polyprenols > PR0303 Bactoprenol diphosphates

The compound described above: trans,octacis-Decaprenyl diphosphate
KEGG compound C18321
Also called: (2Z,6Z,10Z,14Z,18Z,22Z,26Z,30Z,34E)-Decaprenyl diphosphate

## Cross-references
- PubChem: 103061503
- LIPIDMAPS: LMPR03030011
